Regulon: PsrA regulon
Organism: Pseudomonas fluorescens Pf-5
Source: RegPrecise 3
Regulator type: Transcription factor
Regulation mode: repressor
Size: 12 genes in 9 operons
Method: comparative genomics reconstruction; positions are relative to the first gene's start codon
Biological process: Fatty acid degradation
Effector: Oleate
Regulator family: TetR
Regulator locus tag: PFL_1950
Regulog: PsrA - Pseudomonadaceae

Regulated operons:
- PFL_1826. Site: TTTTAAACGGCTGTTTTAGC at -76 (score 4.5). Genes: PFL_1826: Proteinase inhibitor.
- fadB-fadA. Site: AATCAAACGGGCGTATGAAA at -180 (score 5.7). Genes: fadB (PFL_1940): Enoyl-CoA hydratase (EC 4.2.1.17); fadA (PFL_1941): 3-ketoacyl-CoA thiolase (EC 2.3.1.16).
- acdH1. Site: TTTCAAACAACTGTTTGACC at -78 (score 5.7). Genes: acdH1 (PFL_5687): probable acyl-CoA dehydrogenase.
- etfB-etfA. Site: ATACAAACGTTTGTTTGAAT at -393 (score 5.6). Genes: etfB (PFL_1819): Electron transfer flavoprotein, beta subunit; etfA (PFL_1820): Electron transfer flavoprotein, alpha subunit.
- etfD. Site: ATTCAAACAAACGTTTGTAT at -176 (score 5.9). Genes: etfD (PFL_1818): Electron transfer flavoprotein-ubiquinone oxidoreductase (EC 1.5.5.1).
- PFL_3668-scp. Site: TTTCAAACAAGCGTATGTTT at -88 (score 5.7). Genes: PFL_3668: Phosphoglycerate mutase family protein; scp (PFL_3669): Sterol-binding domain protein.
- algQ. Site: GATTAAACGCTTGTATGAAC at -183 (score 5.1). Genes: algQ (PFL_5997): Regulator of RNA polymerase sigma(70) subunit, Rsd/AlgQ.
- rpoS. Site: CTTCAAACGGTAGTTTGAAT at -429 (score 5.1). Genes: rpoS (PFL_1207): RNA polymerase sigma factor RpoS.
- psrA. Sites: CCTGAAACGTATGTTTCAAA at -45 (score 4.7); TTTCAAACAAGTGTTTGTCA at -32 (score 5.8). Genes: psrA (PFL_1950): Predicted transcriptional regulator for fatty acid degradation PsrA, TetR family.
